Compound: (3R)-Atrochrysone-2-carbonyl-[acyl-carrier protein]
KEGG compound C23122

Properties:
Formula: C16H13O6SR

Comment:
Generic compound in reaction hierarchy

Cross-references:
PubChem: 522705638
